Kdr-Klotho-Trpc1 complex
Organism: Mus musculus
Source: CORUM 5.0

Subunits:
Kdr
Kl
Trpc1